EC 3.2.1.114: mannosyl-oligosaccharide 1,3-1,6-alpha-mannosidase (BRENDA) (part 2 of 5)

Protein in Homo sapiens: studied in [Chandrasekaran 1984, Moremen 1985, Moremen 1991b, Moremen 2002, Li 2004, Siriwardena 2005, Ferrara 2006, Crispin 2007, Kuokkanen 2007, Fiaux 2008, Bello 2010, Crispin 2009, Zhu 2010, Polakova 2011, Cheng 2013, Bobovska 2016]; alpha-mannosidase II and IIx [Oh-Eda 2001]
Natural substrates and products in Homo sapiens: Man II catalyzes the final hydrolytic step in the N-glycan maturation pathway acting as the committed step in the conversion of high mannose to complex type structures [Moremen 1991b]; involved in trimming reactions in N-glycan maturation in the Golgi complex [Moremen 2002]; Manalpha(1-6)(Manalpha(1-3))Manalpha(1-6)(Manalpha(1-2)Manalpha(1-3))Manbeta(1-4)GlcNAcbeta(1-4)GlcNAc + 2 H2O -> Manalpha(1-6)(Manalpha(1-2)Manalpha(1-3))Manbeta(1-4)GlcNAcbeta(1-4)GlcNAc + 2 alpha-D-mannose (alpha-mannosidase IIx, M6Gn2 is the primary target in vivo, integral part of N-glycan biosynthesis) [Oh-Eda 2001]; Manalpha(1-6)[Manalpha(1-3)]Manalpha(1-6)[GlcNAcbeta(1-2)Manalpha(1-3)]Manbeta(1-4)GlcNAcbeta(1-4)GlcNAc + 2 H2O -> Manalpha(1-6)[GlcNAcbeta(1-2)Manalpha(1-3)]Manbeta(1-4)GlcNAcbeta(1-4)GlcNAc + 2 alpha-D-mannose (alpha-mannosidase II, biosynthesis of N-glycans) [Oh-Eda 2001]; 3-O-alpha-D-mannopyranosyl-alpha-D-mannopyranose + H2O -> alpha-D-mannopyranose [Zhu 2010]; Man5GlcNAc2 + H2O -> Man3GlcNAc2 + 2 alpha-D-mannopyranose [Zhu 2010]; Bt1769, Bt3858 and Bt3991 are alpha-1,3-mannosidases that display particularly high activity against alpha-1,3-mannobiose [Zhu 2010]
Substrates and products in Homo sapiens: D-Manalpha(1-6)(Manalpha(1-3))Manalpha(1-6)(GlcNAcbeta(1-2)Manalpha(1-3))Manbeta(1-4)GlcNAcbeta(1-4)GlcNAc-Asn + H2O -> D-Manalpha(1-6)(GlcNAcbeta(1-2)Manalpha(1-3))Manbeta(1-4)GlcNAcbeta(1-4)GlcNAc-Asn + alpha-D-mannose (i.e. glycopeptide III, derived from ovalbumin, no hydrolysis of the innermost alpha-1,6-linked or the alpha-1,2-linked mannose; product: i.e. glycopeptide II) [Chandrasekaran 1984]; 4-methylumbelliferyl alpha-D-mannoside + H2O -> 4-methylumbelliferone + alpha-D-mannose [Moremen 1985, Moremen 1991b, Fiaux 2008]; 4-nitrophenyl alpha-D-mannoside + H2O -> 4-nitrophenol + alpha-D-mannose [Moremen 2002, Kuokkanen 2007]; D-Manalpha(1-6)(Manalpha(1-3))Manalpha(1-6)(GlcNAcbeta(1-2)Manalpha(1-3))Manbeta(1-4)GlcNAcbeta(1-4)GlcNAc + H2O -> D-Manalpha(1-6)(GlcNAcbeta(1-2)Manalpha(1-3))Manbeta(1-4)GlcNAcbeta(1-4)GlcNAc + alpha-D-mannose [Moremen 2002]; 4-methylumbelliferyl alpha-D-mannoside + H2O -> 4-methylumbelliferone + alpha-D-mannose (catalytic domain of alpha-mannosidase IIx) [Oh-Eda 2001]; 4-nitrophenyl alpha-D-mannoside + H2O -> 4-nitrophenol + alpha-D-mannose (alpha-mannosidase IIx) [Oh-Eda 2001]; D-Manalpha(1-6)(Manalpha(1-3))Manalpha(1-6)(GlcNAcbeta(1-2)Manalpha(1-3))Manbeta(1-4)GlcNAcbeta(1-4)GlcNAc + H2O -> D-Manalpha(1-6)(GlcNAcbeta(1-2)Manalpha(1-3))Manbeta(1-4)GlcNAcbeta(1-4)GlcNAc + alpha-D-mannose (alpha-mannosidase II) [Oh-Eda 2001]; Manalpha(1-6)(Manalpha(1-3))Manalpha(1-6)(Manalpha(1-2)Manalpha(1-3))Manbeta(1-4)GlcNAcbeta(1-4)GlcNAc + 2 H2O -> Manalpha(1-6)(Manalpha(1-2)Manalpha(1-3))Manbeta(1-4)GlcNAcbeta(1-4)GlcNAc + 2 alpha-D-mannose (recombinant alpha-mannosidase IIx, expressed in CHO cells, hydrolyzes 2 peripheral Manapha(1-6) and Manalpha(1-3) residues) [Oh-Eda 2001]; Manalpha(1-6)[Manalpha(1-3)]Manalpha(1-6)[GlcNAcbeta(1-2)Manalpha(1-3)]Manbeta(1-4)GlcNAcbeta(1-4)GlcNAc + 2 H2O -> Manalpha(1-6)[GlcNAcbeta(1-2)Manalpha(1-3)]Manbeta(1-4)GlcNAcbeta(1-4)GlcNAc + 2 alpha-D-mannose (alpha-mannosidase II) [Oh-Eda 2001]; GlcNAcMan5GlcNAc2 + H2O -> ? [Li 2004]; co-expression of beta1,4-N-acetylglucosaminyltransferase III-ManIII and ManII, or of beta1,4-N-acetylglucosaminyltransferase III and ManII leads to the formation of bisected non-fucosylated glycans of the complex type [Ferrara 2006]; (Man)9GlcNAc + H2O -> (Man)5GlcNAc + D-mannose (hydrolysis to (Man)5GlcNAc in the presence of Fe2+, Co2+, and Mn2+. Without activating cations the main reaction product is (Man)8GlcNAc) [Kuokkanen 2007]; 4-methyl-umbelliferyl-alpha-D-mannopyranoside + H2O -> 4-methyl-umbelliferone + alpha-D-mannopyranose (30 min, 37°C) [Fiaux 2008]
Substrates and products in Homo sapiens: 3-O-alpha-D-mannopyranosyl-alpha-D-mannopyranose + H2O -> 2 alpha-D-mannopyranose (Bt3991 displays particularly high activity against alpha-1,3-mannobiose) [Zhu 2010]; 4-nitrophenyl alpha-D-mannopyranoside + H2O -> 4-nitrophenol + alpha-D-mannopyranose [Zhu 2010, Polakova 2011]; Man5GlcNAc2 + H2O -> Man3GlcNAc2 + 2 alpha-D-mannopyranose (the alpha-1,3-mannosidase Bt3991, while unable to hydrolyze Man9GlcNAc2, converts Man5GlcNAc2 into Man3GlcNAc2 hydrolyzing the distal alpha-1,6-mannosidic linkage in high-mannose N-glycans. The alpha-1,3-mannosidic linkages in N-glycans are available to the enzyme once the terminal alpha-1,2-linked mannosyl residues are removed) [Zhu 2010]; alpha-1,3-mannosidases, Bt3858 and Bt1769, convert Man4GlcNAc2 to Man3GlcNAc2, but do not attack Man5GlcNAc2, indicating that these enzymes cannot tolerate alpha-1,6-Man side chains [Zhu 2010]; ovalbumin + H2O -> ? [Zhu 2010]; yeast mannan + H2O -> ? [Zhu 2010]
Metals and ions in Homo sapiens: Co2+ [Kuokkanen 2007]; Fe2+ (is more activated by Fe2+ than Co2+) [Kuokkanen 2007]; Mn2+ [Kuokkanen 2007]; no effect with Zn2+, Ca2+, and Mg2+ [Kuokkanen 2007]
Activators (+) in Homo sapiens: no effect with EDTA [Kuokkanen 2007]
Inhibitors (-) in Homo sapiens: swainsonine [Moremen 1991b, Moremen 2002, Bello 2010, Crispin 2009, Polakova 2011]; 1,4-Dideoxy-1,4-imino-D-mannitol [Moremen 2002]; swainsonine (inhibits both alpha-mannosidase II and IIx, the latter is less sensitive) [Oh-Eda 2001]; (1R,2R,3R,4R,5S)-1-(methylthio)-2,3,4-trihydroxy-5-(N-(p-allyl-ester-benzyl)amino)cyclopentane [Li 2004]; (1R,2R,3R,4R,5S)-1-(methylthio)-2,3,4-trihydroxy-5-(N-(p-bromo-benzyl)amino)cyclopentane [Li 2004]; (1R,2R,3R,4R,5S)-1-(methylthio)-2,3,4-trihydroxy-5-(N-(p-chloro-benzyl)amino)cyclopentane [Li 2004]; (1R,2R,3R,4R,5S)-1-(methylthio)-2,3,4-trihydroxy-5-(N-(p-fluoro-benzyl)amino)cyclopentane [Li 2004]; (1R,2R,3R,4R,5S)-1-(methylthio)-2,3,4-trihydroxy-5-(N-(p-methoxy-benzyl)amino)cyclopentane [Li 2004]; (1R,2R,3R,4R,5S)-1-(methylthio)-2,3,4-trihydroxy-5-(N-benzylamino)cyclopentane [Li 2004]; (1R,2R,3R,4S,5S)-1,2,3,4-tetrahydroxy-5-(N-(p-allyl ester benzyl)amino)cyclopentane [Li 2004]; (1R,2R,3R,4S,5S)-1,2,3,4-tetrahydroxy-5-(N-(p-bromo-benzyl)amino)cyclopentane [Li 2004]; (1R,2R,3R,4S,5S)-1,2,3,4-tetrahydroxy-5-(N-(p-chloro-benzyl)amino)cyclopentane [Li 2004]; (1R,2R,3R,4S,5S)-1,2,3,4-tetrahydroxy-5-(N-(p-fluoro-benzyl)amino)cyclopentane [Li 2004]; (1R,2R,3R,4S,5S)-1,2,3,4-tetrahydroxy-5-(N-(p-methoxy-benzyl)amino)cyclopentane [Li 2004]; (1R,2R,3R,4S,5S)-1,2,3,4-tetrahydroxy-5-(N-benzylamino)cyclopentane [Li 2004]; mannostatin [Li 2004, Fiaux 2008]; meso-aminocyclopentitretrol [Li 2004]; (1R,6R,7R,8S)-7,8-dihydroxy-5-thia-1-thioniabicyclo[4.3.0]nonane chloride (synthetic inhibitor, selective and potent inhibition at 1 mM, 97% inhibition of the activity of the liver lysosomal fraction at pH 4.0, 100% at pH 6.5) [Siriwardena 2005]; 1-deoxymannojirimycin (61% inhibition of the activity of the liver lysosomal fraction at pH 4.0, 37% at pH 6.5, at 1 mM) [Siriwardena 2005]; 8,8a-di-epi-swainsonine [Siriwardena 2005]; 8a-epi-swainsonine [Siriwardena 2005]; swainsonine (potent inhibition at 1 mM, 100% inhibition of the activity of the liver lysosomal fraction at pH 4.0, 95% at pH 6.5) [Siriwardena 2005]; swainsonine (disrupts enzyme activity, whereby inducing a novel class of hybrid-type glycosylation containing a partially processed mannose moiety) [Crispin 2007]; Cu2+ (completely inhibits) [Kuokkanen 2007]; (2S,3R,4S)-2-([[(1R)-2-hydroxy-1-phenylethyl]amino]methyl)pyrrolidine-3,4-diol [Fiaux 2008]; (2S,3R,4S)-2-[([(1R)-2-[(4-bromophenyl)(hydroxy)methoxy]-1-phenylethyl]amino)methyl]pyrrolidine-3,4-diol [Fiaux 2008]
Inhibitors (-) in Homo sapiens: (3R,4R,5S)-3,4-dihydroxy-5-([[(1R)-2-hydroxy-1-phenylethyl]amino]methyl)-1-methylpyrrolidin-2-one [Fiaux 2008]; (3R,4R,5S)-3,4-dihydroxy-5-([[(1R)-2-hydroxy-1-phenylethyl]amino]methyl)pyrrolidin-2-one (competitve inhibitor) [Fiaux 2008]; (3R,4R,5S)-5-[([(1R)-2-[(4-bromophenyl)(hydroxy)methoxy]-1-phenylethyl]amino)methyl]-3,4-dihydroxy-1-methylpyrrolidin-2-one [Fiaux 2008]; (3R,4R,5S)-5-[([(1R)-2-[(4-bromophenyl)(hydroxy)methoxy]-1-phenylethyl]amino)methyl]-3,4-dihydroxypyrrolidin-2-one [Fiaux 2008]; swainsonine (competitve inhibitor) [Fiaux 2008]; (2R,3R,4S)-2-[[((1R)-2-hydroxy-1-[4'-(trifluoromethyl)-[1,1'-biphenyl]-4-yl]ethyl)amino] methyl]pyrrolidine-3,4-diol (inhibits the proliferation of primary cells and cell lines of different origins, irrespective of Bcl-2 expression levels, inducing a G2/Mcell cycle arrest and by modification of genes involved in cell cycle progression and survival, IC50 in vivo and cytotoxic effects in different cell lines, overview) [Bello 2010]; (2R,3R,4S)-2[([(1R)-2-hydroxy-1-(4-methoxyphenyl)ethyl]amino)-methyl]pyrrolidine-3,4-diol [Bello 2010]; (2R,3R,4S)-2[[((1R)-1-[1,1'-biphenyl]-4-yl-2-hydroxyethyl)amino]-methyl]pyrrolidine-3,4-diol [Bello 2010]; (2R,3R,4S)-2[[((1R)-2-hydroxy-1-(4-(phenylmethoxy)phenyl)ethyl)amino]methyl]pyrrolidine-3,4-diol [Bello 2010]; (2R,3R,4S)-2[[((1R)-2-hydroxy-1-[4-(2-thienyl)phenyl]ethyl)-amino]methyl]pyrrolidine-3,4-diol [Bello 2010]; (2R,3R,4S)-2[[((1R)-2-hydroxy-1-[4-(prop-2-enyloxy)phenyl]-ethyl)amino]methyl] pyrrolidine-3,4-diol [Bello 2010]; inhibitor design and synthesis, and cytototxic effect in vivo, overview. 2-[(Benzylamino)methyl]pyrrolidine-3,4-diol derivatives as alpha-mannosidase inhibitors and with antitumor activities against hematological and solid malignancies [Bello 2010]; (RS)-2-phenylethyl alpha-D-mannopyranosyl sulfoxide [Polakova 2011]; 2-phenylethyl alpha-D-mannopyranosyl sulfone [Polakova 2011]; benzyl alpha-D-mannopyranosyl sulfone [Polakova 2011]; Mannostatin A [Polakova 2011]; not inhibited by alpha-D-mannose [Polakova 2011]
Ki in Homo sapiens: 0.00021 mM for mannostatin (reaction volume containing 4-methylumbelliferyl alpha-D-mannopyranoside, sodium acetate pH 5.6 and ZnCl at 37°C) [Li 2004]; 0.00051 mM for (1R,2R,3R,4R,5S)-1-(methylthio)-2,3,4-trihydroxy-5-(N-(p-bromo-benzyl)amino)cyclopentane (reaction volume containing 4-methylumbelliferyl alpha-D-mannopyranoside, sodium acetate pH 5.6 and ZnCl at 37°C) [Li 2004]; 0.00052 mM for (1R,2R,3R,4R,5S)-1-(methylthio)-2,3,4-trihydroxy-5-(N-(p-methoxy-benzyl)amino)cyclopentane (reaction volume containing 4-methylumbelliferyl alpha-D-mannopyranoside, sodium acetate pH 5.6 and ZnCl at 37°C) [Li 2004]; 0.00053 mM for (1R,2R,3R,4R,5S)-1-(methylthio)-2,3,4-trihydroxy-5-(N-(p-fluoro-benzyl)amino)cyclopentane (reaction volume containing 4-methylumbelliferyl alpha-D-mannopyranoside, sodium acetate pH 5.6 and ZnCl at 37°C) [Li 2004]; 0.00088 mM for (1R,2R,3R,4R,5S)-1-(methylthio)-2,3,4-trihydroxy-5-(N-benzylamino)cyclopentane (reaction volume containing 4-methylumbelliferyl alpha-D-mannopyranoside, sodium acetate pH 5.6 and ZnCl at 37°C) [Li 2004]; 0.00091 mM for (1R,2R,3R,4R,5S)-1-(methylthio)-2,3,4-trihydroxy-5-(N-(p-chloro-benzyl)amino)cyclopentane (reaction volume containing 4-methylumbelliferyl alpha-D-mannopyranoside, sodium acetate pH 5.6 and ZnCl at 37°C) [Li 2004]; 0.00322 mM for (1R,2R,3R,4R,5S)-1-(methylthio)-2,3,4-trihydroxy-5-(N-(p-allyl ester benzyl)amino)cyclopentane (reaction volume containing 4-methylumbelliferyl alpha-D-mannopyranoside, sodium acetate pH 5.6 and ZnCl at 37°C) [Li 2004]; 0.0044 mM for (1R,2R,3R,4S,5S)-1,2,3,4-tetrahydroxy-5-(N-(p-allyl ester benzyl)amino)cyclopentane (reaction volume containing 4-methylumbelliferyl alpha-D-mannopyranoside, sodium acetate pH 5.6 and ZnCl at 37°C) [Li 2004]; 0.006 mM for (1R,2R,3R,4S,5S)-1,2,3,4-tetrahydroxy-5-(N-(p-fluoro-benzyl)amino)cyclopentane (reaction volume containing 4-methylumbelliferyl alpha-D-mannopyranoside, sodium acetate pH 5.6 and ZnCl at 37°C) [Li 2004]; 0.0066 mM for (1R,2R,3R,4S,5S)-1,2,3,4-tetrahydroxy-5-(N-(p-methoxy-benzyl)amino)cyclopentane (reaction volume containing 4-methylumbelliferyl alpha-D-mannopyranoside, sodium acetate pH 5.6 and ZnCl at 37°C) [Li 2004]; 0.0076 mM for (1R,2R,3R,4S,5S)-1,2,3,4-tetrahydroxy-5-(N-(p-bromo-benzyl)amino)cyclopentane (reaction volume containing 4-methylumbelliferyl alpha-D-mannopyranoside, sodium acetate pH 5.6 and ZnCl at 37°C) [Li 2004]; 0.0081 mM for (1R,2R,3R,4S,5S)-1,2,3,4-tetrahydroxy-5-(N-(p-chloro-benzyl)amino)cyclopentane (reaction volume containing 4-methylumbelliferyl alpha-D-mannopyranoside, sodium acetate pH 5.6 and ZnCl at 37°C) [Li 2004]
Ki in Homo sapiens: 0.01 mM for (1R,2R,3R,4S,5S)-1,2,3,4-tetrahydroxy-5-(N-benzylamino)cyclopentane (reaction volume containing 4-methylumbelliferyl alpha-D-mannopyranoside, sodium acetate pH 5.6 and ZnCl at 37°C) [Li 2004]; 50 mM for meso-aminocyclopentitretrol (reaction volume containing 4-methylumbelliferyl alpha-D-mannopyranoside, sodium acetate pH 5.6 and ZnCl at 37°C) [Li 2004]; 0.02 mM for 8,8a-di-epi-swainsonine (liver lysosomal fraction) [Siriwardena 2005]; 0.75 mM for 8a-epi-swainsonine (liver lysosomal fraction) [Siriwardena 2005]; 0.75 mM for 1-deoxymannojirimycin (pH 5.5, liver lysosomal fraction) [Siriwardena 2005]; 0.00055 mM for (3R,4R,5S)-3,4-dihydroxy-5-([[(1R)-2-hydroxy-1-phenylethyl]amino]methyl)-1-methylpyrrolidin-2-one (extracted from human glioblastoma cells LNZ308) [Fiaux 2008]; 0.00067 mM for (3R,4R,5S)-3,4-dihydroxy-5-([[(1R)-2-hydroxy-1-phenylethyl]amino]methyl)-1-methylpyrrolidin-2-one (extracted from endothelial cells HCEC) [Fiaux 2008]; 0.0032 mM for (3R,4R,5S)-3,4-dihydroxy-5-([[(1R)-2-hydroxy-1-phenylethyl]amino]methyl)-1-methylpyrrolidin-2-one (extracted from human glioblastoma cells LN18) [Fiaux 2008]; 0.0233 mM for (2S,3R,4S)-2-([[(1R)-2-hydroxy-1-phenylethyl]amino]methyl)pyrrolidine-3,4-diol (extracted from endothelial cells HCEC) [Fiaux 2008]; 0.0325 mM for (2S,3R,4S)-2-([[(1R)-2-hydroxy-1-phenylethyl]amino]methyl)pyrrolidine-3,4-diol (extracted from human glioblastoma cells LN18) [Fiaux 2008]; 0.0415 mM for (2S,3R,4S)-2-([[(1R)-2-hydroxy-1-phenylethyl]amino]methyl)pyrrolidine-3,4-diol (extracted from human glioblastoma cells LNZ308) [Fiaux 2008]
IC50 in Homo sapiens: 0.00001 mM for swainsonine (extracted from endothelial cells HCEC) [Fiaux 2008]; 0.00002 mM for swainsonine (extracted from human glioblastoma cells LNZ308) [Fiaux 2008]; 0.00005 mM for swainsonine (extracted from human glioblastoma cells LN18) [Fiaux 2008]; 0.0005 mM for (3R,4R,5S)-3,4-dihydroxy-5-([[(1R)-2-hydroxy-1-phenylethyl]amino]methyl)-1-methylpyrrolidin-2-one (extracted from endothelial cells HCEC) [Fiaux 2008]; 0.0005 mM for (3R,4R,5S)-3,4-dihydroxy-5-([[(1R)-2-hydroxy-1-phenylethyl]amino]methyl)-1-methylpyrrolidin-2-one (extracted from human glioblastoma cells LNZ308) [Fiaux 2008]; 0.00075 mM for (3R,4R,5S)-5-[([(1R)-2-[(4-bromophenyl)(hydroxy)methoxy]-1-phenylethyl]amino)methyl]-3,4-dihydroxy-1-methylpyrrolidin-2-one (extracted from endothelial cells HCEC) [Fiaux 2008]; 0.002 mM for (3R,4R,5S)-3,4-dihydroxy-5-([[(1R)-2-hydroxy-1-phenylethyl]amino]methyl)-1-methylpyrrolidin-2-one (extracted from human glioblastoma cells LN18) [Fiaux 2008]; 0.0075 mM for (3R,4R,5S)-5-[([(1R)-2-[(4-bromophenyl)(hydroxy)methoxy]-1-phenylethyl]amino)methyl]-3,4-dihydroxy-1-methylpyrrolidin-2-one (extracted from human glioblastoma cells LNZ308) [Fiaux 2008]; 0.025 mM for (2S,3R,4S)-2-([[(1R)-2-hydroxy-1-phenylethyl]amino]methyl)pyrrolidine-3,4-diol (extracted from endothelial cells HCEC) [Fiaux 2008]; 0.05 mM for (2S,3R,4S)-2-([[(1R)-2-hydroxy-1-phenylethyl]amino]methyl)pyrrolidine-3,4-diol (extracted from human glioblastoma cells LN18) [Fiaux 2008]; 0.05 mM for (2S,3R,4S)-2-([[(1R)-2-hydroxy-1-phenylethyl]amino]methyl)pyrrolidine-3,4-diol (extracted from human glioblastoma cells LNZ308) [Fiaux 2008]; 0.05 mM for (3R,4R,5S)-3,4-dihydroxy-5-([[(1R)-2-hydroxy-1-phenylethyl]amino]methyl)pyrrolidin-2-one (extracted from human glioblastoma cells LNZ308) [Fiaux 2008]; 0.075 mM for (3R,4R,5S)-3,4-dihydroxy-5-([[(1R)-2-hydroxy-1-phenylethyl]amino]methyl)pyrrolidin-2-one (extracted from endothelial cells HCEC) [Fiaux 2008]; 0.075 mM for (2S,3R,4S)-2-[([(1R)-2-[(4-bromophenyl)(hydroxy)methoxy]-1-phenylethyl]amino)methyl]pyrrolidine-3,4-diol (extracted from endothelial cells HCEC) [Fiaux 2008]; 0.075 mM for (3R,4R,5S)-5-[([(1R)-2-[(4-bromophenyl)(hydroxy)methoxy]-1-phenylethyl]amino)methyl]-3,4-dihydroxypyrrolidin-2-one (extracted from endothelial cells HCEC) [Fiaux 2008]; 0.075 mM for (3R,4R,5S)-5-[([(1R)-2-[(4-bromophenyl)(hydroxy)methoxy]-1-phenylethyl]amino)methyl]-3,4-dihydroxy-1-methylpyrrolidin-2-one (extracted from human glioblastoma cells LN18) [Fiaux 2008]
IC50 in Homo sapiens: 0.075 mM for (2S,3R,4S)-2-[([(1R)-2-[(4-bromophenyl)(hydroxy)methoxy]-1-phenylethyl]amino)methyl]pyrrolidine-3,4-diol (extracted from human glioblastoma cells LNZ308) [Fiaux 2008]; 0.15 mM for (3R,4R,5S)-5-[([(1R)-2-[(4-bromophenyl)(hydroxy)methoxy]-1-phenylethyl]amino)methyl]-3,4-dihydroxypyrrolidin-2-one (extracted from human glioblastoma cells LNZ308) [Fiaux 2008]; 0.2 mM for (2S,3R,4S)-2-[([(1R)-2-[(4-bromophenyl)(hydroxy)methoxy]-1-phenylethyl]amino)methyl]pyrrolidine-3,4-diol (extracted from human glioblastoma cells LN18) [Fiaux 2008]; 0.35 mM for (3R,4R,5S)-3,4-dihydroxy-5-([[(1R)-2-hydroxy-1-phenylethyl]amino]methyl)pyrrolidin-2-one (extracted from human glioblastoma cells LN18) [Fiaux 2008]; 0.75 mM for (3R,4R,5S)-5-[([(1R)-2-[(4-bromophenyl)(hydroxy)methoxy]-1-phenylethyl]amino)methyl]-3,4-dihydroxypyrrolidin-2-one (extracted from human glioblastoma cells LN18) [Fiaux 2008]; 0.000005 mM for swainsonine (in 50 mM sodium acetate buffer pH 5.8, at 37°C) [Polakova 2011]; 0.00013 mM for Mannostatin A (in 50 mM sodium acetate buffer pH 5.8, at 37°C) [Polakova 2011]; 1.5 mM for 2-phenylethyl alpha-D-mannopyranosyl sulfone (in 50 mM sodium acetate buffer pH 5.8, at 37°C) [Polakova 2011]; 2 mM for benzyl alpha-D-mannopyranosyl sulfone (in 50 mM sodium acetate buffer pH 5.8, at 37°C) [Polakova 2011]; 2.5 mM for (RS)-2-phenylethyl alpha-D-mannopyranosyl sulfoxide (in 50 mM sodium acetate buffer pH 5.8, at 37°C) [Polakova 2011]
KM in Homo sapiens: 0.2 mM for D-Manalpha(1-6)(Manalpha(1-3))Manalpha(1-6)(GlcNAcbeta(1-2)Manalpha(1-3))Manbeta(1-4)GlcNAcbeta(1-4)GlcNAc-Asn (i.e. glycopeptide III) [Chandrasekaran 1984]; 0.55 mM for 4-methylumbelliferyl-alpha-D-mannopyranoside (extracted from endothelial cells HCEC) [Fiaux 2008]; 0.65 mM for 4-methylumbelliferyl-alpha-D-mannopyranoside (extracted from human glioblastoma cells LNZ308) [Fiaux 2008]; 1.065 mM for 4-methylumbelliferyl-alpha-D-mannopyranoside (extracted from human glioblastoma cells LN18) [Fiaux 2008]; 2.7 mM for 4-nitrophenyl alpha-D-mannopyranoside (pH 7.0, 37°C, Bt3991) [Zhu 2010]; 9 mM for 3-O-alpha-D-mannopyranosyl-alpha-D-mannopyranose (pH 7.0, 37°C, Bt3991) [Zhu 2010]
kcat in Homo sapiens: 0.0025 s-1 for 4-nitrophenyl alpha-D-mannopyranoside (pH 7.0, 37°C, Bt3991) [Zhu 2010]; 4.67 s-1 for 3-O-alpha-D-mannopyranosyl-alpha-D-mannopyranose (pH 7.0, 37°C, Bt3991) [Zhu 2010]
kcat/KM in Homo sapiens: 0.0009 mM-1 s-1 for 4-nitrophenyl alpha-D-mannopyranoside (pH 7.0, 37°C, Bt3991) [Zhu 2010]; 0.52 mM-1 s-1 for 3-O-alpha-D-mannopyranosyl-alpha-D-mannopyranose (pH 7.0, 37°C, Bt3991) [Zhu 2010]
Function in Homo sapiens: physiological function (key enzyme in removal of mannose residues from the maturing oligosaccharide by hydrolyzing the mannosyl glycosidic bond as part of the machinery of complex carbohydrate formation) [Bello 2010]; physiological function (the enzyme is important for N-glycosylation of protein in the Golgi apparatus) [Crispin 2009]
Localisation in Homo sapiens: microsome [Chandrasekaran 1984]; Golgi membrane [Moremen 1985, Moremen 1991b]; Golgi membrane (type II membrane protein, alpha-mannosidase II and IIx) [Oh-Eda 2001]; lysosome [Siriwardena 2005]; cytosol (granularly distributed) [Kuokkanen 2007]; absent from the endoplasmic reticulum, lysosomes, and autophagosomes [Kuokkanen 2007]; Golgi apparatus [Fiaux 2008, Bello 2010, Crispin 2009, Cheng 2013, Bobovska 2016]
Source tissue in Homo sapiens: colonic adenocarcinoma cell [Chandrasekaran 1984]; hepatoma cell [Chandrasekaran 1984]; HeLa cell [Moremen 1985]; liver [Moremen 1985, Moremen 1991b, Moremen 2002, Siriwardena 2005]; Hep-G2 cell [Moremen 1991b]; HeLa cell (alpha-mannosidase IIx) [Oh-Eda 2001]; HEK-293T cell [Crispin 2007]; fibroblast [Kuokkanen 2007]; endothelial cell line (HCEC) [Fiaux 2008]; glioblastoma cell line (LNZ 308) [Fiaux 2008]; LN-18 cell [Fiaux 2008]; A-549 cell [Bello 2010]; BT-474 cell [Bello 2010]; JURKAT cell [Bello 2010]; MCF-7 cell [Bello 2010]; MDA-MB-231 cell [Bello 2010]; PC-3 cell [Bello 2010]; SK-BR-3 cell [Bello 2010]; U-266 cell [Bello 2010]; U-87MG cell [Bello 2010]; HEK-293T cell (mutant HEK293T cell line called Lec36, which displays sensitivity to ricin that lies between the parental HEK 293T cells, in which the secreted and membrane-expressed proteins are dominated by complex-type glycosylation, and 293S Lec1 cells, which produce only oligomannose-type N-linked glycans. Lec36 cells are dominated by hybrid-type glycosylation. Wild-type and mutant enzyme expression analysis, overview) [Crispin 2009]; commercial preparation [Zhu 2010]; gut [Zhu 2010]
Post-translational modification in Homo sapiens: glycoprotein (addition of O- and asparagine-linked oligosaccharides) [Moremen 1985]; study of posttanslational modifications, sulfate is attached to N-linked oligosaccharide, no proteolytic modification [Moremen 1985]; phosphoprotein (phosphate is present as serine phosphate) [Moremen 1985]; glycoprotein [Moremen 1991b]
Variants in Homo sapiens: R60Q/R73N/L79S/E81S (beta1,4-N-acetylglucosaminyltransferase III-ManII mutant with amino acid substitutions in the localization domain of ManII, is expressed in similar amounts as beta1,4-N-acetylglucosaminyltransferase III-ManII, yields antibody glycovariants featuring substantially reduced proportions of bisected non-fucosylated oligosaccharides compared to the non-mutated beta1,4-N-acetylglucosaminyltransferase III-ManII) [Ferrara 2006]; R73N/L79S/E81S (beta1,4-N-acetylglucosaminyltransferase III-ManII mutant with amino acid substitutions in the localization domain of ManII, is expressed in similar amounts as beta1,4-N-acetylglucosaminyltransferase III-ManII, yields antibody glycovariants featuring substantially reduced proportions of bisected non-fucosylated oligosaccharides compared to the non-mutated beta1,4-N-acetylglucosaminyltransferase III-ManII) [Ferrara 2006]; the mutant gene MAN2A1 from strain Lec36 harbors a point mutation in the active site in one allele and an in-frame deletion of 12 nucleotides in the other allele, compared to parent HEK293T cells, which alters the glycosylation pattern. Expression of the wild-type but not the mutant MAN2A1 alleles in Lec36 cells restores processing of the 19A reporter glycoprotein to complex-type glycosylation, overview [Crispin 2009]
Subunits in Homo sapiens: x * 134000-136000, MW after posttranslational modification, initial synthesis product of 124 kDa, SDS-PAGE [Moremen 1985]; tetramer (4 * 112000, SDS-PAGE) [Kuokkanen 2007]
Molecular weight in Homo sapiens: 112000 Da (4 * 112000, SDS-PAGE) [Kuokkanen 2007]; 468000 Da (gel filtration) [Kuokkanen 2007]
pH optimum in Homo sapiens: 5.5 [Moremen 1991b]; 5.5 (recombinant alpha-mannosidase IIx) [Oh-Eda 2001]; optimal pH is between 6.25 and 6.75 [Kuokkanen 2007]; 6.5 [Zhu 2010]
pH range in Homo sapiens: 4.25-8 [Kuokkanen 2007]
Temperature optimum in Homo sapiens: 37 °C (assay at) [Chandrasekaran 1984, Moremen 1985, Oh-Eda 2001, Zhu 2010]; 37 °C [Fiaux 2008]
Cloning in Homo sapiens: isolation of partial cDNA clones, gene is located on chromosome 5 [Moremen 1991b]; Golgi mannosidase II gene is located on chromosome 5q21, Golgi mannosidase IIx on chromosome 15q25 [Moremen 2002]; alpha-mannosidase II and IIx, expression in COS cells as protein A fusion, overexpression of alpha-mannosidase IIx in CHO-K1 cells [Oh-Eda 2001]; expressed in HEK293 cells [Li 2004]; preparation of expression construct containing 6 x His and tobacco etch virus protease recognition sites in the N-terminus of NAM and integrated into the Pichia pastoris chromosome under inducible alcohol oxygenase promoter. CHO-K1 cells transfected with pNAM-EGFP [Kuokkanen 2007]; gene MAN2A1 from mutant strain Lec36 and wild-type gene, DNA and amino acid sequence determination and analysis. Wild-type and mutant enzyme expression analysis, overview [Crispin 2009]; expressed in Drosophila melanogaster [Polakova 2011]
Purification in Homo sapiens: partial [Chandrasekaran 1984]; recombinant protein A fusion of alpha-mannosidase II and IIx, expressed in COS cells [Oh-Eda 2001]; ammonium sulfate fractionation of recombinant enzyme followed by two cobalt chelating chromatography steps [Kuokkanen 2007]
Application in Homo sapiens: medicine (reduced expression of Man II in the autosomal genetic HEMPAS disease, i.e. hereditary erythroblastic multinuclearity associated with positive acidified serum) [Moremen 1991b, Moremen 2002]; medicine (enzyme deficiency causes congenital dyserythropoietic anemia with splenomegaly and various additional abnormalities and complications) [Moremen 2002]; biotechnology (the Lec36 cell line will be useful for expressing therapeutic glycoproteins with hybrid-type glycans and as a sensitive host for detecting mutations in human MAN2A1 causing type II congenital dyserythropoietic anemia) [Crispin 2009]; pharmacology (the enzyme is a pharmaceutical target for the design of inhibitors with anti-cancer activity. The QSAR models with the fragmented QM-DFT descriptors may find a useful application in structure-based drug design where pure empirical and forcefield methods reach their limits and where quantum mechanics effects are critical for ligand-receptor interactions. The optimized models will apply in lead optimization processes for alpha-mannosidase II drug developments) [Bobovska 2016]
Names used in Homo sapiens: Golgi mannosidase IIx (close homolog to Golgi mannosidase II with different substrate specificity) [Moremen 2002]; member of glycosyl hydrolase family 38 [Moremen 2002]; alpha-mannosidase IIx (homolog to alpha-mannosidase II with different substrate specificity) [Oh-Eda 2001]; GmII [Li 2004, Bobovska 2016]; Golgi alpha-mannosidase II [Li 2004, Ferrara 2006, Crispin 2007, Crispin 2009, Polakova 2011, Cheng 2013]; class II alpha-D-mannosidase [Siriwardena 2005]; ManII [Ferrara 2006]; NAM [Kuokkanen 2007]; neutral alpha-mannosidase [Kuokkanen 2007]; alpha-mannosidase II [Fiaux 2008, Bello 2010, Bobovska 2016]; human type II alpha-mannosidase [Fiaux 2008]; alpha-1,3-mannosidase [Zhu 2010]; Bt3991 [Zhu 2010]; Bt3991 belongs to the glycosyl hydrolase family 92, GH92 [Zhu 2010]

References:
[Chandrasekaran 1984] Chandrasekaran, E.V.; Savila, M.; Nixon, D.; Mendicino, J. Purification and properties of alpha-D-mannose:beta-1,2-N-acetylglucosaminyl-transferases and alpha-D-mannosidases from human adenocarcinoma (1984), Cancer Res., 44, 4059-4068.
[Moremen 1985] Moremen, K.W.; Touster, O. Biosynthesis and modification of Golgi mannosidase II in HeLa and 3T3 cells (1985), J. Biol. Chem., 260, 6654-6662.
[Moremen 1991b] Moremen, K.W.; Robbins, P.W. Isolation, characterization, and expression of cDNAs encoding murine alpha-mannosidase II, a Golgi enzyme that controls conversion of high mannose to complex N-glycans (1991), J. Cell Biol., 115, 1521-1534.
[Moremen 2002] Moremen, K.W. Golgi alpha-mannosidase II deficiency in vertebrate systems: implications for asparagine-linked oligosaccharide processing in mammals (2002), Biochim. Biophys. Acta, 1573, 225-235.
[Oh-Eda 2001] Oh-Eda, M.; Nakagawa, H.; Akama, T.O.; Lowitz, K.; Misago, M.; Moremen, K.W.; Fukuda, M.N. Overexpression of the Golgi-localized enzyme alpha-mannosidase IIx in Chinese hamster ovary cells results in the conversion of hexamannosyl-N-acetylchitobiose to tetramannosyl-N-acetylchitobiose in the N-glycan-processing pathway (2001), Eur. J. Biochem., 268, 1280-1288.
[Li 2004] Li, B.; Kawatkar, S.P.; George, S.; Strachan, H.; Woods, R.J.; Siriwardena, A.; Moremen, K.W.; Boons, G.J. Inhibition of Golgi mannosidase II with mannostatin A analogues: synthesis, biological evaluation, and structure-activity relationship studies (2004), Chembiochem, 5, 1220-1227.
[Siriwardena 2005] Siriwardena, A.; Strachan, H.; El-Daher, S.; Way, G.; Winchester, B.; Glushka, J.; Moremen, K.; Boons, G. Potent and selective inhibition of class II alpha-D-mannosidase activity by a bicyclic sulfonium salt (2005), ChemBioChem, 6, 845-848.
[Ferrara 2006] Ferrara, C.; Bruenker, P.; Suter, T.; Moser, S.; Puentener, U.; Umana, P. Modulation of therapeutic antibody effector functions by glycosylation engineering: influence of Golgi enzyme localization domain and co-expression of heterologous beta1,4-N-acetylglucosaminyltransferase III and Golgi alpha-mannosidase II (2006), Biotechnol. Bioeng., 93, 851-861.
[Crispin 2007] Crispin, M.; Aricescu, A.R.; Chang, V.T.; Jones, E.Y.; Stuart, D.I.; Dwek, R.A.; Davis, S.J.; Harvey, D.J. Disruption of alpha-mannosidase processing induces non-canonical hybrid-type glycosylation (2007), FEBS Lett., 581, 1963-1968.
[Kuokkanen 2007] Kuokkanen, E.; Smith, W.; Maekinen, M.; Tuominen, H.; Puhka, M.; Jokitalo, E.; Duvet, S.; Berg, T.; Heikinheimo, P. Characterization and subcellular localization of human neutral class II alpha-mannosidase cytosolic enzymes/free oligosaccharides/glycosidehydrolase family 38/M2C1/N-glycosylation (2007), Glycobiology, 17, 1084-1093.
[Fiaux 2008] Fiaux, H.; Kuntz, D.A.; Hoffman, D.; Janzer, R.C.; Gerber-Lemaire, S.; Rose, D.R.; Juillerat-Jeanneret, L. Functionalized pyrrolidine inhibitors of human type II alpha-mannosidases as anti-cancer agents: optimizing the fit to the active site (2008), Bioorg. Med. Chem., 16, 7337-7346.
[Bello 2010] Bello, C.; Cea, M.; Bello, G.D.; Garuti, A.; Rocco, I.; Cirmena, G.; Moran, E.; Nahimana, A.; Duchosal, M.A.; Fruscione, F.; Pronzato, P.; Grossi, F.; Patrone, F.; Ballestrero, A.; Dupuis, M.; Sordat, B.; Nencioni, A.; Vogel, P. Novel 2-[(benzylamino)methyl]pyrrolidine-3,4-diol derivatives as alpha-mannosidase inhibitors and with antitumor activities against hematological and solid malignancies (2010), Bioorg. Med. Chem., 18, 3320-3334.
[Crispin 2009] Crispin, M.; Chang, V.T.; Harvey, D.J.; Dwek, R.A.; Evans, E.J.; Stuart, D.I.; Jones, E.Y.; Lord, J.M.; Spooner, R.A.; Davis, S.J. A human embryonic kidney 293T cell line mutated at the Golgi alpha-mannosidase II locus (2009), J. Biol. Chem., 284, 21684-21695.
[Zhu 2010] Zhu, Y.; Suits, M.D.; Thompson, A.J.; Chavan, S.; Dinev, Z.; Dumon, C.; Smith, N.; Moremen, K.W.; Xiang, Y.; Siriwardena, A.; Williams, S.J.; Gilbert, H.J.; Davies, G.J. Mechanistic insights into a Ca2+-dependent family of alpha-mannosidases in a human gut symbiont (2010), Nat. Chem. Biol., 6, 125-132.
[Polakova 2011] Polakova, M.; Sestak, S.; Lattova, E.; Petrus, L.; Mucha, J.; Tvaroska, I.; Kona, J. alpha-D-mannose derivatives as models designed for selective inhibition of Golgi alpha-mannosidase II (2011), Eur. J. Med. Chem., 46, 944-952.
[Cheng 2013] Cheng, T.; Chan, T.; Tsou, E.; Chang, S.; Yun, W.; Yang, P.; Wu, Y.; Cheng, W. From natural product-inspired pyrrolidine scaffolds to the development of new human Golgi alpha-mannosidase II inhibitors (2013), Chemistry, 8, 2600-2604.
[Bobovska 2016] Bobovska, A.; Tvaro?ka, I.; Kona, J. Using DFT methodology for more reliable predictive models Design of inhibitors of Golgi alpha-mannosidase II (2016), J. Mol. Graph. Model., 66, 47-57 .